Lysine (cpd19182) in ModelSEED biochemistry

formula C6H15N2O2, charge 1, mass 146.0; SMILES [NH3+]CCCCC([NH3+])C(=O)[O-]; InChIKey KDXKERNSBIXSRK-UHFFFAOYSA-O

KEGG C16440

Formed in:
- H+ + meso-2,6-Diaminopimelate => CO2 + Lysine (rxn33985, EC 4.1.1.20)
- ADP [inside] + Lysine [outside] => ATP [inside] + Lysine [inside] (rxn34132)
- ADP [inside] + Lysine [inside] => ATP [inside] + Lysine [outside] (rxn34133)